# glyoxalase I (Lactoylglutathione lyase, gloA, UniProt P0AC81)

Organism: Escherichia coli K-12
Cofactors: Nickel
EC: 4.4.1.5
Copies in the complex: 2

## Function
Involved in lactoylglutathione lyase activity. Catalyzes the conversion of hemimercaptal, formed from methylglyoxal and glutathione, to S-lactoylglutathione.

## Reactions catalysed
Pyruvaldehyde + Glutathione => S-Lactoylglutathione